Organism: Homo sapiens
Source: CollecTRI2
Regulator class: transcription cofactor
Content: signed links from curated resources and from text mining of abstracts (ExTRI2); counts in brackets are statements of an increase or a decrease

Activated targets (1):
- RHOXF1 (Rhox homeobox family member 1): ExTRI2; PMID 17003240

Targets with no sign in the literature, given a positive sign by the database's default rules (1):
- AR (androgen receptor): ExTRI2; PMID 17374848

Regulator: RAD54L2 (RAD54 like 2)
